coniferonyl-coa (cpd30192) in ModelSEED biochemistry

Formed in:
- ATP + CoA + coniferonic acid (18:4(5Z,9Z,12Z,15Z)) <=> PPi + AMP + H+ + coniferonyl-coa (rxn34746)
Consumed in:
- 1,2-Diacyl-sn-glycerol (1-hexadecanoyl,2-(11Z)-octadecenoyl, 16:0/18:1(11Z)) + coniferonyl-coa <=> CoA + Triacylglycerol (16:0/18:1(11Z)/18:4(5Z,9Z,12Z,15Z)) (rxn34804)
- 1,2-Diacyl-sn-glycerol (1-hexadecanoyl,2-(9Z)-octadecenoyl, 16:0/18:1(9Z)) + coniferonyl-coa <=> CoA + Triacylglycerol (16:0/18:1(9Z)/18:4(5Z,9Z,12Z,15Z)) (rxn34810)
- 1,2-Diacyl-sn-glycerol (1-octadecanoyl,2-(9Z)-octadecenoyl, 18:0/18:1(9Z)) + coniferonyl-coa <=> CoA + Triacylglycerol (18:0/18:1(9Z)/18:4(5Z,9Z,12Z,15Z)) (rxn34816)
- 1,2-Diacyl-sn-glycerol (1,2-di-(11Z)-octadecenoyl, 18:1(11Z)/18:1(11Z)) + coniferonyl-coa <=> CoA + Triacylglycerol (18:1(11Z)/18:1(11Z)/18:4(5Z,9Z,12Z,15Z)) (rxn34822)
- 1,2-Diacyl-sn-glycerol (1-(11Z)-octadecenoyl,2-(9Z)-octadecenoyl, 18:1(11Z)/18:1(9Z)) + coniferonyl-coa <=> CoA + Triacylglycerol (18:1(11Z)/18:1(9Z)/18:4(5Z,9Z,12Z,15Z)) (rxn34828)
- 1,2-Diacyl-sn-glycerol (1-(9Z)-octadecenoyl,2-(11Z)-octadecenoyl, 18:1(9Z)/18:1(11Z)) + coniferonyl-coa <=> CoA + Triacylglycerol (18:1(9Z)/18:1(11Z)/18:4(5Z,9Z,12Z,15Z)) (rxn34834)
- 1,2-Diacyl-sn-glycerol (1,2-di-(9Z)-octadecenoyl, 18:1(9Z)/18:1(9Z)) + coniferonyl-coa <=> CoA + Triacylglycerol (18:1(9Z)/18:1(9Z)/18:4(5Z,9Z,12Z,15Z)) (rxn34840)
- coniferonyl-coa + Sulfoquinovosyldiacylglycerol (1-(11Z)-octadecenoyl,2-hexadecanoyl, 18:1(11Z)/16:0) <=> CoA + 2'-O-all-cis-5,9,12,15-octadecatetraenoyl-sulfoquinovosyldiacylglycerol (2'-18:4(5,9,12,15)/18:1(11Z)/16:0) (rxn35084)
- coniferonyl-coa + Sulfoquinovosyldiacylglycerol (1-(9Z)-octadecenoyl,2-hexadecanoyl, 18:1(9Z)/16:0) <=> CoA + 2'-O-all-cis-5,9,12,15-octadecatetraenoyl-sulfoquinovosyldiacylglycerol (2'-18:4(5,9,12,15)/18:1(9Z)/16:0) (rxn35085)
- L-2-Lysophosphatidylethanolamine + coniferonyl-coa <=> CoA + phosphatidylethanolamine (18:0/18:4(5Z,9Z,12Z,15Z)) (rxn35145)
- 1-Acyl-sn-glycero-3-phosphoethanolamine (18:1(11Z)) + coniferonyl-coa <=> CoA + phosphatidylethanolamine (18:1(11Z)/18:4(5Z,9Z,12Z,15Z)) (rxn35149)
- 1-Acyl-sn-glycero-3-phosphoethanolamine (18:1(9Z)) + coniferonyl-coa <=> CoA + phosphatidylethanolamine (18:1(9Z)/18:4(5Z,9Z,12Z,15Z)) (rxn35153)